APOBEC3C (apolipoprotein B mRNA editing enzyme, catalytic polypeptide-like 3C)
Signalling relations curated in SPIKE. Organism: Homo sapiens.

Interacts with: CNBP (Y2H) [PMID 17145710, 17353931]